Organism: Rattus norvegicus
Source: PhosphoSitePlus regulatory sites

Modified sites with a known effect (1):
- S432 phosphorylation: SSYGGLTsPGFSYGM | process: cytoskeletal reorganization | PMID 18708634

Protein: Krt8 (keratin 8)
Protein type: Cytoskeletal
UniProt: Q10758
